Curated chemical-gene interactions, Comparative Toxicogenomics Database
Organism: Homo sapiens

The compound affects the folding of protein:
- GH1 (PMID 11064379)

Interactions in context:
- [alpha-Tocopherol co-treated with hempseed oil co-treated with Glycerol co-treated with the compound] results in increased secretion of ALB protein (PMID 36372912)
- [hempseed oil co-treated with Glycerol co-treated with the compound] results in increased secretion of ALB protein (PMID 36372912)
- [Nicotine co-treated with the compound co-treated with Glycerol co-treated with Flavoring Agents] results in increased expression of ARHGEF26 mRNA (PMID 28065790)
- [Nicotine co-treated with the compound co-treated with Glycerol co-treated with Flavoring Agents] results in increased expression of ARL15 mRNA (PMID 28065790)
- [alpha-Tocopherol co-treated with hempseed oil co-treated with Glycerol co-treated with the compound] results in decreased secretion of BPIFB1 protein (PMID 36372912)
- [hempseed oil co-treated with Glycerol co-treated with the compound] results in decreased secretion of BPIFB1 protein (PMID 36372912)
- [Nicotine co-treated with the compound co-treated with Glycerol co-treated with Flavoring Agents] results in increased expression of CERS6 mRNA (PMID 28065790)
- [Nicotine co-treated with the compound co-treated with Glycerol co-treated with Flavoring Agents] results in increased expression of DDHD2 mRNA (PMID 28065790)
- [Nicotine co-treated with the compound co-treated with Glycerol co-treated with Flavoring Agents] results in increased expression of GOSR2 mRNA (PMID 28065790)
- [hempseed oil co-treated with Glycerol co-treated with the compound] results in increased secretion of GSTP1 protein (PMID 36372912)
- [Nicotine co-treated with the compound co-treated with Glycerol co-treated with Flavoring Agents] results in increased secretion of IL6 protein (PMID 28065790)
- [Nicotine co-treated with the compound co-treated with Glycerol] results in increased secretion of IL6 protein (PMID 28065790)
- [Nicotine co-treated with the compound co-treated with Glycerol co-treated with Flavoring Agents] results in increased expression of IQCH-AS1 mRNA (PMID 28065790)
- [alpha-Tocopherol co-treated with hempseed oil co-treated with Glycerol co-treated with the compound] results in decreased secretion of LGALS3BP protein (PMID 36372912)
- [hempseed oil co-treated with Glycerol co-treated with the compound] results in decreased secretion of LGALS3BP protein (PMID 36372912)
- [Nicotine co-treated with the compound co-treated with Glycerol co-treated with Flavoring Agents] results in increased expression of LTN1 mRNA (PMID 28065790)
- [alpha-Tocopherol co-treated with hempseed oil co-treated with Glycerol co-treated with the compound] results in decreased secretion of MUC4 protein (PMID 36372912)
- [hempseed oil co-treated with Glycerol co-treated with the compound] results in decreased secretion of MUC4 protein (PMID 36372912)
- [Nicotine co-treated with the compound co-treated with Glycerol co-treated with Flavoring Agents] results in increased expression of OR4D6 mRNA (PMID 28065790)
- [Nicotine co-treated with the compound co-treated with Glycerol co-treated with Flavoring Agents] results in increased expression of PKLR mRNA (PMID 28065790)
- [hempseed oil co-treated with Glycerol co-treated with the compound] results in increased secretion of SELENBP1 protein (PMID 36372912)
- [alpha-Tocopherol co-treated with hempseed oil co-treated with Glycerol co-treated with the compound] results in decreased secretion of SLPI protein (PMID 36372912)
- [hempseed oil co-treated with Glycerol co-treated with the compound] results in decreased secretion of SLPI protein (PMID 36372912)
- [Nicotine co-treated with the compound co-treated with Glycerol] results in increased expression of SNAR-F mRNA (PMID 28065790)
- [Nicotine co-treated with the compound co-treated with Glycerol] results in increased expression of SNAR-G2 mRNA (PMID 28065790)
- [Nicotine co-treated with the compound co-treated with Glycerol] results in increased expression of SNAR-H mRNA (PMID 28065790)
- [Nicotine co-treated with the compound co-treated with Glycerol co-treated with Flavoring Agents] results in increased expression of SNORD8 mRNA (PMID 28065790)
- [hempseed oil co-treated with Glycerol co-treated with the compound] results in increased secretion of SOD1 protein (PMID 36372912)
- [alpha-Tocopherol co-treated with hempseed oil co-treated with Glycerol co-treated with the compound] results in increased secretion of TF protein (PMID 36372912)
- [hempseed oil co-treated with Glycerol co-treated with the compound] results in increased secretion of TF protein (PMID 36372912)
- [Nicotine co-treated with Glycerol co-treated with the compound] results in increased secretion of TF protein (PMID 36372912)
- [Nicotine co-treated with the compound co-treated with Glycerol] results in increased expression of TFRC mRNA (PMID 28065790)

Effects on cell and tissue processes:
- [alpha-Tocopherol co-treated with hempseed oil co-treated with Glycerol co-treated with the compound] results in increased cell death, in Bronchi, Epithelial Cells, Cells, Cultured (PMID 36372912)
- [hempseed oil co-treated with Glycerol co-treated with the compound] results in increased cell death, in Bronchi, Epithelial Cells, Cells, Cultured (PMID 36372912)
- [the compound co-treated with quinoline co-treated with Benzoic Acid co-treated with ethyl carbonate] affects respiratory system process, in Lung (PMID 26459355)
- [Nicotine co-treated with the compound co-treated with Glycerol co-treated with Ethanol] affects stem cell population maintenance, in Blood (PMID 27693003)

Compound: Propylene Glycol (MeSH D019946)
